GAT3 (SGD:S000004003)
Organism: Saccharomyces cerevisiae S288C
Type: Gene Ontology causal activity model

Annotated activities:
- GAT3 acts in regulation of transcription by RNA polymerase II [sequence similarity: PMID 10392447]
- GAT3 has sequence-specific DNA binding [direct assay: PMID 19111667]
- GAT3 has zinc ion binding [automatically integrated combinatorial: PMID 30358795]
Other statements:
- GAT3 has no recorded location [no data found: GO_REF:0000015]